PTEN Regulation

Organism: Homo sapiens
Source: Reactome R-HSA-6807070

Parent pathway: PI3K/AKT Signaling
Child pathways:
- Regulation of PTEN gene transcription
- Regulation of PTEN localization
- Regulation of PTEN mRNA translation
- Regulation of PTEN stability and activity

PTEN is regulated at the level of gene transcription, mRNA translation, localization and protein stability.
Transcription of the PTEN gene is regulated at multiple levels. Epigenetic repression involves the recruitment of Mi-2/NuRD upon SALL4 binding to the PTEN promoter (Yang et al. 2008, Lu et al. 2009) or EVI1-mediated recruitment of the polycomb repressor complex (PRC) to the PTEN promoter (Song et al. 2009, Yoshimi et al. 2011). Transcriptional regulation is also elicited by negative regulators, including NR2E1:ATN1 (atrophin-1) complex, JUN (c-Jun), SNAIL and SLUG (Zhang et al. 2006, Vasudevan et al. 2007, Escriva et al. 2008, Uygur et al. 2015) and positive regulators such as TP53 (p53), MAF1, ATF2, EGR1 or PPARG (Stambolic et al. 2001, Virolle et al. 2001, Patel et al. 2001, Shen et al. 2006, Li et al. 2016).
MicroRNAs miR-26A1, miR-26A2, miR-22, miR-25, miR-302, miR-214, miR-17-5p, miR-19 and miR-205 bind PTEN mRNA and inhibit its translation into protein. These microRNAs are altered in cancer and can account for changes in PTEN levels (Meng et al. 2007, Xiao et al. 2008, Yang et al. 2008, Huse et al. 2009, Kim et al. 2010, Poliseno, Salmena, Riccardi et al. 2010, Cai et al. 2013). In addition, coding and non-coding RNAs can prevent microRNAs from binding to PTEN mRNA. These RNAs are termed competing endogenous RNAs or ceRNAs. Transcripts of the pseudogene PTENP1 and mRNAs transcribed from SERINC1, VAPA and CNOT6L genes exhibit this activity (Poliseno, Salmena, Zhang et al. 2010, Tay et al. 2011, Tay et al. 2014).
PTEN can translocate from the cytosol to the nucleus after undergoing monoubiquitination. PTEN's ability to localize to the nucleus contributes to its tumor suppressive role (Trotman et al. 2007). The ubiquitin protease USP7 (HAUSP) targets monoubiquitinated PTEN in the nucleus, resulting in PTEN deubiquitination and nuclear exclusion. PML, via an unknown mechanism that involves USP7- and PML-interacting protein DAXX, inhibits USP7-mediated deubiquitination of PTEN, thus promoting PTEN nuclear localization. Disruption of PML function in acute promyelocytic leukemia, through a chromosomal translocation that results in expression of a fusion protein PML-RARA, leads to aberrant PTEN localization (Song et al. 2008).
Several ubiquitin ligases, including NEDD4, WWP2, STUB1 (CHIP), RNF146, XIAP and MKRN1, polyubiquitinate PTEN and target it for proteasome-mediated degradation (Wang et al. 2007, Van Themsche et al. 2009, Ahmed et al. 2011, Maddika et al. 2011, Lee et al. 2015, Li et al. 2015). The ubiquitin proteases USP13 and OTUD3, frequently down-regulated in breast cancer, remove polyubiquitin chains from PTEN, thus preventing its degradation and increasing its half-life (Zhang et al. 2013, Yuan et al. 2015). The catalytic activity of PTEN is negatively regulated by PREX2 binding (Fine et al. 2009, Hodakoski et al. 2014) and TRIM27-mediated ubiquitination (Lee et al. 2013), most likely through altered PTEN conformation.
In addition to ubiquitination, PTEN also undergoes SUMOylation (Gonzalez-Santamaria et al. 2012, Da Silva Ferrada et al. 2013, Lang et al. 2015, Leslie et al. 2016). SUMOylation of the C2 domain of PTEN may regulate PTEN association with the plasma membrane (Shenoy et al. 2012) as well as nuclear localization of PTEN (Bassi et al. 2013, Collaud et al. 2016). PIASx-alpha, a splicing isorom of E3 SUMO-protein ligase PIAS2 has been implicated in PTEN SUMOylation (Wang et al. 2014). SUMOylation of PTEN may be regulated by activated AKT (Lin et al. 2016). Reactions describing PTEN SUMOylation will be annotated when mechanistic details become available.
Phosphorylation affects the stability and activity of PTEN. FRK tyrosine kinase (RAK) phosphorylates PTEN on tyrosine residue Y336, which increases PTEN half-life by inhibiting NEDD4-mediated polyubiquitination and subsequent degradation of PTEN. FRK-mediated phosphorylation also increases PTEN enzymatic activity (Yim et al. 2009). Casein kinase II (CK2) constitutively phosphorylates the C-terminal tail of PTEN on serine and threonine residues S370, S380, T382, T383 and S385. CK2-mediated phosphorylation increases PTEN protein stability (Torres and Pulido 2001) but results in ~30% reduction in PTEN lipid phosphatase activity (Miller et al. 2002).
PTEN localization and activity are affected by acetylation of its lysine residues (Okumura et al. 2006, Ikenoue et al. 2008, Meng et al. 2016). PTEN can undergo oxidation, which affects its function, but the mechanism is poorly understood (Tan et al. 2015, Shen et al. 2015, Verrastro et al. 2016).
PMID: 16702404, 16418168, 23888040, 26280536, 18172008, 20577206, 26183061, 19729658, 24367090, 18716620, 18487508, 16829519, 23419514, 24344134, 11035045, 26561776, 18327259, 17218260, 25547115, 19345329, 26279303, 19884659, 22427670, 19487573, 25728608, 26415504, 11378386, 25884169, 20388916, 12297295, 23073177, 24270891, 23856247, 22000013, 11781575, 17218261, 17681183, 24429633, 11545734, 19440552, 23013792, 21289308, 25224693, 18199536, 19473982, 20080666, 17974977, 23604351, 21532586, 25867063, 25737250, 18757404, 26910647, 26862215

Members (sub-pathways included) (145): ADRM1, AGO1, AGO2, AGO3, AGO4, AKT1, AKT2, AKT3, ATF2, ATN1, BMI1, CBX2, CBX4, CBX6, CBX8, CHD3, CHD4, CNOT6L, CSNK2A1, CSNK2A2, CSNK2B, EED, EGR1, EZH2, FRK, GATAD2A, GATAD2B, HDAC1, HDAC2, HDAC3, HDAC5, HDAC7, JUN, KDM1A, LAMTOR1, LAMTOR2, LAMTOR3, LAMTOR4, LAMTOR5, MAF1, MAPK1, MAPK3, MBD3, MECOM, MIR106A, MIR106B, MIR17, MIR19A, MIR19B1, MIR19B2, MIR205, MIR20A, MIR20B, MIR21, MIR214, MIR22, MIR25, MIR26A1, MIR26A2, MIR93, MKRN1, MLST8, MOV10, MTA1, MTA2, MTA3, MTOR, NEDD4, NR2E1, OTUD3, PHC1, PHC2, PHC3, PML, PPARG, PREX2, PSMA1, PSMA2, PSMA3, PSMA4, PSMA5, PSMA6, PSMA7, PSMB1, PSMB2, PSMB3, PSMB4, PSMB5, PSMB6, PSMB7, PSMC1, PSMC2, PSMC3, PSMC4, PSMC5, PSMC6, PSMD1, PSMD11, PSMD12, PSMD13, PSMD14, PSMD2, PSMD3, PSMD6, PSMD7, PSMD8, PTEN, PTENP1, RBBP4, RBBP7, RCOR1, REST, RHEB, RING1, RNF146, RNF2, RPS27A, RPTOR, RRAGA, RRAGB, RRAGC, RRAGD, SALL4, SCMH1, SEM1, SLC38A9, SNAI1, SNAI2, STUB1, SUZ12, TNKS, TNKS2, TNRC6A, TNRC6B, TNRC6C, TP53, TRIM27, UBA52, UBB, UBC, USP13, USP7, VAPA, WWP2, XIAP